Pathway figure: Possible mechanisms of the opioid receptor–mediated influence of morphine on tumor growth
Paper: Effect of Opiates, Anesthetic Techniques, and Other Perioperative Factors on Surgical Cancer Patients. Alan David Kaye, et al. Ochsner J. 2014 Summer;14(2):216-228. PMC4052589, Figure 1
Possible Homo sapiens genes, matched automatically to the figure's text: EGF, SRC, RHOA, CCND1, BAD, MOS

Caption: Possible mechanisms of the opioid receptor–mediated influence of morphine on tumor growth. Morphine binds to the μ-opioid receptor and (1) stimulates the mitogen-activated protein kinase (MAPK) signaling pathway via the G protein-coupled receptors/extracellular-signal-regulated kinase (ERK) pathway, resulting in cell cycle progression; (2) activates the phosphatidylinositol 3-kinase/AKT (PI3K/AKT) pathway, mediating antiapoptotic effects through the Bcl-xL/Bcl-2-associated death promoter protein; (3) upregulates urokinase plasminogen activator (uPA) expression and secretion promoting extracellular matrix (ECM) degradation and metastasis; (4) transactivates vascular endothelial growth factor (VEGF) receptors and induces angiogenesis; and (5) suppresses the function of T lymphocytes, leading to immunosuppression. (Figure and caption reprinted with permission from Gach et al.11)EGF, epidermal growth factor; Src, sarcoma.
